Candidate Homo sapiens genes, from OCR of the figure and alias matching: SFN

Caption: During chewing of raw broccoli sprouts, plant myrosinase converts glucoraphanin (GRP) to sulforaphane (SFN) in the mouth. In the gut lumen, GRP is further converted to either SFN or sulforaphane-nitrile (SFN-NIT) by the gut microbiome. It is unclear if microbes conjugate SFN to glutathione (GSH), however, only free SFN is taken up into enterocytes. Within the enterocyte, SFN-GSH is either excreted back into the gut lumen or enters circulation where it is exists as SFN-GSH or in its free form which conjugates with blood proteins. SFN is transported to either tissues where it exerts its bioactivity or to the liver where it is metabolized via the mercapturic acid pathway. Mercapturic acid metabolites, SFN-cysteine (SFN-Cys) and SFN-N-Acetyl-Cysteine (SFN-NAC), from the liver are either exported to the bile for excretion to the feces, or back into the blood to go to tissues. SFN also goes to the kidney where it is converted to SFN-NAC and excreted into the urine. Un-hydrolyzed GRP is either excreted into the feces or absorbed where it is either transported to the kidneys to be excreted in urine or to the liver where it is excreted into bile. GRP that undergoes enterohepatic circulation and is either hydrolyzed in the gut or excreted to the feces. SFN-NIT is absorbed from the gut lumen where it is transported to kidneys for excretion into urine. SFN-NIT metabolism in humans needs further investigation.
Paper: Metabolic Fate of Dietary Glucosinolates and Their Metabolites: A Role for the Microbiome. John A. Bouranis, et al. Front Nutr. 2021;8:748433. PMC8492924, F1
Pathway figure: Metabolic Fate of Dietary Glucosinolates and Their Metabolites: A Role for the Microbiome
